Enzyme: thymidine phosphorylase
EC 2.4.2.4
Class: Transferases > Glycosyltransferases > Pentosyltransferases
Systematic name: thymidine:phosphate deoxy-alpha-D-ribosyltransferase
Also called: pyrimidine phosphorylase; thymidine-orthophosphate deoxyribosyltransferase; animal growth regulators, blood platelet-derived endothelial cell growth factors; blood platelet-derived endothelial cell growth factor; deoxythymidine phosphorylase; gliostatins; pyrimidine deoxynucleoside phosphorylase; thymidine:phosphate deoxy-D-ribosyltransferase

Reaction
  thymidine + phosphate = thymine + 2-deoxy-alpha-D-ribose 1-phosphate

Reactions in KEGG
  Deoxyguanosine + Orthophosphate <=> Guanine + 2-Deoxy-D-ribose 1-phosphate (R01969)
  Deoxyinosine + Orthophosphate <=> Hypoxanthine + 2-Deoxy-D-ribose 1-phosphate (R02748)
  Deoxyuridine + Orthophosphate <=> Uracil + 2-Deoxy-D-ribose 1-phosphate (R02484)
  Thymidine + Orthophosphate <=> Thymine + 2-Deoxy-D-ribose 1-phosphate (R01570)
  5'-Deoxy-5-fluorouridine + Orthophosphate <=> 5-FU + 5-Deoxyribose-1-phosphate (R08222)
  5-FU + 2-Deoxy-D-ribose 1-phosphate <=> 5-Fluorodeoxyuridine + Orthophosphate (R08230)

Substrates
  thymidine; phosphate

Products
  thymine; 2-deoxy-alpha-D-ribose 1-phosphate

Pathways
  Pyrimidine metabolism (map00240)
  Drug metabolism - other enzymes (map00983)
  Metabolic pathways (map01100)

Comment
  The enzyme in some tissues also catalyses deoxyribosyltransferase reactions of the type catalysed by EC 2.4.2.6, nucleoside deoxyribosyltransferase.

Orthologs
  thymidine phosphorylase (deoA, TYMP, K00758): human TYMP; E. coli deoA

History
  EC 2.4.2.4 created 1961

References
  FRIEDKIN M and ROBERTS D. The enzymatic synthesis of nucleosides. I. Thymidine phosphorylase in mammalian tissue. J Biol Chem 207:245-56 (1954) PMID:13152099
  ZIMMERMAN M and SEIDENBERG J. DEOXYRIBOSYL TRANSFER. I. THYMIDINE PHOSPHORYLASE AND NUCLEOSIDE DEOXYRIBOSYLTRANSFERASE IN NORMAL AND MALIGNANT TISSUES. J Biol Chem 239:2618-21 (1964) PMID:14235544
  ZIMMERMAN M. DEOXYRIBOSYL TRANSFER. II. NUCLEOSIDE:PYRIMIDINE DEOXYRIBOSYLTRANSFERASE ACTIVITY OF THREE PARTIALLY PURIFIED THYMIDINE PHOSPHORYLASES. J Biol Chem 239:2622-7 (1964) PMID:14235545
